# hsa-miR-2052

Organism: Homo sapiens
Source: miRTarBase
Content: experimentally tested microRNA to target interactions; genes are those of the organism named

Weak evidence from HITS-CLIP, PMID 19536157 (10):
- CACNB2 (calcium voltage-gated channel auxiliary subunit beta 2)
- AP3B1 (adaptor related protein complex 3 subunit beta 1)
- ZNF799 (zinc finger protein 799)
- CMBL (carboxymethylenebutenolidase homolog)
- GTF2H5 (general transcription factor IIH subunit 5)
- IL6R (interleukin 6 receptor)
- BCAS2 (BCAS2 pre-mRNA processing factor)
- SOBP (sine oculis binding protein homolog)
- ZBED11 (zinc finger BED-type containing 11)
- QRFPR (pyroglutamylated RFamide peptide receptor)

Weak evidence from HITS-CLIP, PMID 23313552 (7):
CERK, CHD9, GID4, KMT2A, NR4A3, ZFAND1, ZNF99

Weak evidence from HITS-CLIP, PMID 23824327 (11):
ESD FAM13B FANCF GRK3 HOOK3 MDM2 MMAB RHOBTB3 SF3A1 ZSCAN2 ZXDA

Weak evidence from HITS-CLIP, PMID 27418678 (5):
- SLC43A3 (solute carrier family 43 member 3)
- ERVMER34-1 (endogenous retrovirus group MER34 member 1, envelope)
- LPP (LIM domain containing preferred translocation partner in lipoma)
- EOGT (EGF domain specific O-linked N-acetylglucosamine transferase)
- ZEB1 (zinc finger E-box binding homeobox 1)

Weak evidence from PAR-CLIP, PMID 20371350 (8):
TNFAIP6, RPLP0, ZNF28, RPS16, DMD, CORO1C, MED26, UQCC6

Weak evidence from PAR-CLIP, PMID 21572407 (14):
- PPIL1 (peptidylprolyl isomerase like 1)
- FYCO1 (FYVE and coiled-coil domain autophagy adaptor 1)
- EDEM1 (ER degradation enhancing alpha-mannosidase like protein 1)
- CBX1 (chromobox 1)
- HMGXB4 (HMG-box containing 4)
- SOCS7 (suppressor of cytokine signaling 7)
- ANKRD27 (ankyrin repeat domain 27)
- HNRNPR (heterogeneous nuclear ribonucleoprotein R)
- GTF2E2 (general transcription factor IIE subunit 2)
- RAD23B (RAD23 nucleotide excision repair protein B)
- MAT2A (methionine adenosyltransferase 2A)
- RLIM (ring finger protein, LIM domain interacting)
- MED21 (mediator complex subunit 21)
- MAP3K3 (mitogen-activated protein kinase kinase kinase 3)

Weak evidence from PAR-CLIP, PMID 22012620 (2):
ZNF620 STXBP4

Weak evidence from PAR-CLIP, PMID 22100165 (2):
SCML4, MOB3B

Weak evidence from PAR-CLIP, PMID 23446348 (11):
- DNAAF2 (dynein axonemal assembly factor 2)
- HMGA2 (high mobility group AT-hook 2)
- MNX1 (motor neuron and pancreas homeobox 1)
- ESR2 (estrogen receptor 2)
- PPP1R15B (protein phosphatase 1 regulatory subunit 15B)
- SINHCAF (SIN3-HDAC complex associated factor)
- PEX26 (peroxisomal biogenesis factor 26)
- PSMG2 (proteasome assembly chaperone 2)
- BZW1 (basic leucine zipper and W2 domains 1)
- KLHL15 (kelch like family member 15)
- SRPX2 (sushi repeat containing protein X-linked 2)

Weak evidence from PAR-CLIP, PMID 23592263 (14):
- APPBP2 (amyloid beta precursor protein binding protein 2)
- ATXN7L3B (ataxin 7 like 3B)
- FBXW7 (F-box and WD repeat domain containing 7)
- LONRF1 (LON peptidase N-terminal domain and ring finger 1)
- MDM4 (MDM4 regulator of p53)
- NKAPD1 (NKAP domain containing 1)
- RASSF8 (Ras association domain family member 8)
- RGL2 (ral guanine nucleotide dissociation stimulator like 2)
- SACK1G (scaffolding CK1 anchoring protein G)
- SLC39A9 (solute carrier family 39 member 9)
- SMAD5 (SMAD family member 5)
- ZBTB35 (zinc finger and BTB domain containing 35)
- ZNF281 (zinc finger protein 281)
- ZNF384 (zinc finger protein 384)

Weak evidence from PAR-CLIP, PMID 24398324 (3):
- TNRC6A (trinucleotide repeat containing adaptor 6A)
- MAPK6 (mitogen-activated protein kinase 6)
- CELSR3 (cadherin EGF LAG seven-pass G-type receptor 3)

Weak evidence from PAR-CLIP, PMID 26701625 (4):
- TTL (tubulin tyrosine ligase)
- NEMP2 (nuclear envelope integral membrane protein 2)
- PRR14L (proline rich 14 like)
- GPR107 (G protein-coupled receptor 107)
